iHN637: Methionine Metabolism
Organism: Clostridium ljungdahlii DSM 13528
1 reaction and 1 gene.

1. S-ribosylhomocysteine cleavage enzyme (RHCCE), EC 4.4.1.21
   S-Ribosyl-L-homocysteine → 4,5-dihydroxy-2,3-pentanedione + L-Homocysteine  (cytosol)
   Genes: CLJU_RS11545